MNXR163659: abieta-7,13-dien-18-ol hydroxylase

Reaction: abieta-7,13-dien-18-al (MNXM490943) + [Reduced NADPH---hemoprotein reductase] (MNXM728239) + O2 (MNXM735438) = [Oxidized NADPH---hemoprotein reductase] (MNXM729103) + abieta-7,13-dien-18-oate (MNXM733987) + H2O (WATER)
Not balanced or not checked.
Compounds:
- abieta-7,13-dien-18-al (MNXM490943; chebi:29509), C20H30O, charge 0, SMILES CC(C)C1=CC2=CC[C@@H]3[C@](C)(CCC[C@@]3(C)C=O)[C@H]2CC1
- [Reduced NADPH---hemoprotein reductase] (MNXM728239; keggC:C03024)
- O2 (MNXM735438; chebi:15379), O2, charge 0, SMILES O=O
- [Oxidized NADPH---hemoprotein reductase] (MNXM729103; keggC:C03161)
- abieta-7,13-dien-18-oate (MNXM733987; chebi:35680), C20H29O2, charge -1, SMILES CC(C)C1=CC2=CC[C@@H]3[C@](C)(CCC[C@@]3(C)C(=O)[O-])[C@H]2CC1
- H2O (WATER; mnx:WATER), H2O, charge 0, SMILES [H]O[H]
EC numbers: 1.14.14.145 (abieta-7,13-dien-18-ol hydroxylase)

The same reaction in each source database:
- KEGG R12123: Abietal + [Reduced NADPH---hemoprotein reductase] + Oxygen <=> Abietate + [Oxidized NADPH---hemoprotein reductase] + H2O
